Enzyme class EC 1.17.7.-: Oxidoreductases > Acting on CH or CH2 groups > With an iron-sulfur protein as acceptor

Members:

- EC 1.17.7.1: (E)-4-hydroxy-3-methylbut-2-enyl-diphosphate synthase (ferredoxin). (2E)-4-hydroxy-3-methylbut-2-enyl diphosphate + 2 oxidized [2Fe-2S]-[ferredoxin] + H2O = 2-C-methyl-D-erythritol 2,4-cyclic diphosphate + 2 reduced [2Fe-2S]-[ferredoxin] + H(+)
- EC 1.17.7.2: 7-hydroxymethyl chlorophyll a reductase. chlorophyll a + 2 oxidized [2Fe-2S]-[ferredoxin] + H2O = 7(1)-hydroxychlorophyll a + 2 reduced [2Fe-2S]-[ferredoxin] + 2 H(+)
- EC 1.17.7.3: (E)-4-hydroxy-3-methylbut-2-enyl-diphosphate synthase (flavodoxin). (2E)-4-hydroxy-3-methylbut-2-enyl diphosphate + oxidized [flavodoxin] + H2O + 2 H(+) = 2-C-methyl-D-erythritol 2,4-cyclic diphosphate + reduced [flavodoxin]
- EC 1.17.7.4: 4-hydroxy-3-methylbut-2-enyl diphosphate reductase. (1) isopentenyl diphosphate + 2 oxidized [2Fe-2S]-[ferredoxin] + H2O = (2E)-4-hydroxy-3-methylbut-2-enyl diphosphate + 2 reduced [2Fe-2S]-[ferredoxin] + 2 H(+). (2) dimethylallyl diphosphate + 2 oxidized [2Fe-2S]-[ferredoxin] + H2O = (2E)-4-hydroxy-3-methylbut-2-enyl diphosphate + 2 reduced [2Fe-2S]-[ferredoxin] + 2 H(+)
